Possible Homo sapiens genes, matched automatically to the figure's text: SOX2, ASCL1, MIR367
Possible Mus musculus genes, matched automatically to the figure's text: Sox2, Ascl1, Myc, Zfp521

Caption: TFs modulate the activity of transcription by binding to RNA polymerase and exerting its effects there. miRNAs silence the mRNA that is generated from transcription. The overall effect of using select TFs and/or miRNA in astrocytes is differentiation into a neuron. This differentiation can occur in two pathways: one is a direct pathway where the astrocyte is directly converted into a neuron, and the conversion can also occur in an indirect pathway through a pluripotent state that is further differentiated into a neuron.
Paper: Treating Parkinson’s disease by astrocyte reprogramming: Progress and challenges. Zhuang-Yao D. Wei, et al. Sci Adv. 2021 Jun;7(26):eabg3198. PMC8221613, F1
Pathway figure: General schematic of astrocyte reprogramming using TFs and miRNAs
